Process and mechanisms of blood vessel formation
Blood vessel repair and regeneration in the ischaemic heart. Huajun Zhang, et al. Open Heart. 2014;1(1):e000016. PMC4189230, F1

Process and mechanisms of blood vessel formation. (A) Vascular quiescence is maintained by the Ang1-Tie2 signalling pathway. Ang1 is expressed in perivascular SC and binds to the Tie2 receptor on EC in a paracrine fashion to stabilise the vasculature. EC in turn store Ang2. (B) Vascular activation is induced by multiple factors, such as hypoxia, VEGF and shear stress of blood flow on the vascular wall, and Ang2 is released from EC and competes with Ang1 to bind the Tie2 receptor. The autocrine antagonising effect of Ang2 on Ang1-Tie2 signalling activates the ECs by enabling them to react to growth factors, such as VEGF and FGF. EC that lack Ang2 production are likely to fail to respond to exogenous growth factors. (C) Angiogenesis is a crucial mechanism and process for neovascularisation where vascular sprouting and elongation take place. The angiogenesis process relies on the EC-SC interaction and it is fine-tuned through growth factor signalling pathways and remodelling of the ECM. Activated EC express cytokine receptors which respond to exogenous VEGF, FGF, IGF and TGF-α signalling to promote cell survival, cell migration, cell proliferation and vascular permeability. Simultaneously, activated EC produce PDGF which binds to PDGFR-β on SC to promote their proliferation via the Erk1/2 signalling pathway. SC play a critical role in ECM remodelling during angiogenesis besides the secretion of angiogenic growth factors. Proteinases such as MMP, PA and collagenase are released from the SC to cleave ECM proteins to facilitate cell migration and vascular elongation. The process can be interrupted by TIMPs and PAIs, which target and antagonise MMP and PA. (D) Vascular maturation is seen as the neovasculature start sustaining a regular blood flow. The tissue reperfusion enables the overexpression of Ang1, and the restored Ang1-Tie2 signalling in turn suppresses Ang2 production and encourages Ang2 storage, stabilising the vascular cells while increasing the vascular diameter. (E) Vasculogenesis is another mechanism of neovascularisation. The mobilised progenitor cells from bone marrow penetrate the ischaemic tissue and incorporate with the newly formed local vascular network. Ang1, angiopoietin1; Ang2, angiopoietin 2; EC, endothelial cells; ECM, extracellular matrix; FGF, fibroblast growth factor; IGF, insulin growth factor; MMP, metalloproteinase; PA, plasminogen activator; PAI, plasminogen activator inhibitor; PDGF, platelet-derived growth factor; PDGFR-β, platelet-derived growth factor receptor β;SC, stromal cells; TGF-α, transforming growth factor-α TIMP, tissue inhibitor of metalloproteinase; VEGF, vascular endothelial growth factor.

Text mining of the figure suggests these Homo sapiens genes: PDGFRA, SRC, SMAD2, SMAD3
